Possible Homo sapiens genes, matched automatically to the figure's text: SERPINE1, PLAUR, PLAU, SERPINF2, SERPINB2, PLAT, PLG

Paper: PMC2718437
Pathway figure: Gene Expression Changes during the Development of Acute Lung Injury Role of Transforming Growth Factor B
